TRBJ2-3
Organism: Homo sapiens
Identifier: A0A0B4J200
Protein name: T cell receptor beta joining 2-3

Regulation collected from pathway and interaction resources:
FOXP3 (Forkhead box protein P3) regulates transcription of TRBJ2-3 [HTRIdb; PMID 20554955]

Intercellular roles and location: plasma membrane, receptor